Quinolobactin biosynthesis in Pseudomonas fluorescens

Class: Siderophore biosynthesis

Member: Kynurenine 3-monooxygenase, gene kmo, UniProt Q84HF5, EC 1.14.13.9
  L-kynurenine + NADPH + O2 + H(+) = 3-hydroxy-L-kynurenine + NADP(+) + H2O [RHEA:20545] PMID:16973376, PMID:28604669, PMID:29429898
  Cofactors: FAD
  Function: Catalyzes the hydroxylation of L-kynurenine (L-Kyn) to form 3-hydroxy-L-kynurenine (L-3OHKyn). Probably required for the synthesis of quinolinic acid and the siderophore quinolobactin.
  Evidence for the pathway: experimental (PMID:15066027)
Member: Tryptophan 2,3-dioxygenase, gene kynA, UniProt Q84HF6, EC 1.13.11.11
  L-tryptophan + O2 = N-formyl-L-kynurenine [RHEA:24536]
  Cofactors: heme
  Function: Heme-dependent dioxygenase that catalyzes the oxidative cleavage of the L-tryptophan (L-Trp) pyrrole ring and converts L-tryptophan to N-formyl-L-kynurenine. Catalyzes the oxidative cleavage of the indole moiety (By similarity). Required for synthesis of the siderophore quinolobactin (PubMed:15066027).
  Evidence for the pathway: experimental (PMID:15066027)
Member: Kynurenine formamidase, gene kynB, UniProt Q84HF4, EC 3.5.1.9
  N-formyl-L-kynurenine + H2O = L-kynurenine + formate + H(+) [RHEA:13009]
  Cofactors: Zn(2+)
  Evidence for the pathway: experimental (PMID:15066027)
